L-tryptophan biosynthesis in Lactococcus lactis subsp. cremoris (strain MG1363)

Class: Amino-acid biosynthesis

Sub-pathway: L-tryptophan from chorismate
Step 2 of 5: Anthranilate phosphoribosyltransferase, gene trpD (llmg_1032), UniProt A2RK17, EC 2.4.2.18
  N-(5-phospho-beta-D-ribosyl)anthranilate + diphosphate = 5-phospho-alpha-D-ribose 1-diphosphate + anthranilate [RHEA:11768]
  Cofactors: Mg(2+)
  Function: Catalyzes the transfer of the phosphoribosyl group of 5-phosphorylribose-1-pyrophosphate (PRPP) to anthranilate to yield N-(5'-phosphoribosyl)-anthranilate (PRA).
  Evidence for the pathway: by sequence model
Step 4 of 5: Indole-3-glycerol phosphate synthase, gene trpC (llmg_1038), UniProt A2RK21, EC 4.1.1.48
  1-(2-carboxyphenylamino)-1-deoxy-D-ribulose 5-phosphate + H(+) = (1S,2R)-1-C-(indol-3-yl)glycerol 3-phosphate + CO2 + H2O [RHEA:23476]
  Evidence for the pathway: by sequence model
Step 5 of 5: Tryptophan synthase alpha chain, gene trpA (llmg_1042), UniProt A2RK25, EC 4.2.1.20
  (1S,2R)-1-C-(indol-3-yl)glycerol 3-phosphate + L-serine = D-glyceraldehyde 3-phosphate + L-tryptophan + H2O [RHEA:10532]
  Evidence for the pathway: by sequence model
Step 5 of 5: Tryptophan synthase beta chain, gene trpB (llmg_1041), UniProt A2RK24, EC 4.2.1.20
  (1S,2R)-1-C-(indol-3-yl)glycerol 3-phosphate + L-serine = D-glyceraldehyde 3-phosphate + L-tryptophan + H2O [RHEA:10532]
  Cofactors: pyridoxal 5'-phosphate
  Function: The beta subunit is responsible for the synthesis of L-tryptophan from indole and L-serine.
  Evidence for the pathway: by sequence model
